Pathway: L-isoleucine biosynthesis
Organism: Yersinia pseudotuberculosis serotype I (strain IP32953)

Class: Amino-acid biosynthesis

Sub-pathway: L-isoleucine from 2-oxobutanoate
Step 2 of 4: Ketol-acid reductoisomerase (NADP(+)), gene ilvC (YPTB0145), UniProt Q66G37, EC 1.1.1.86
  (2R)-2,3-dihydroxy-3-methylbutanoate + NADP(+) = (2S)-2-acetolactate + NADPH + H(+) [RHEA:22068]
  (2R,3R)-2,3-dihydroxy-3-methylpentanoate + NADP(+) = (S)-2-ethyl-2-hydroxy-3-oxobutanoate + NADPH + H(+) [RHEA:13493]
  Cofactors: Mg(2+)
  Function: Involved in the biosynthesis of branched-chain amino acids (BCAA). Catalyzes an alkyl-migration followed by a ketol-acid reduction of (S)-2-acetolactate (S2AL) to yield (R)-2,3-dihydroxy-isovalerate. In the isomerase reaction, S2AL is rearranged via a Mg-dependent methyl migration to produce 3-hydroxy-3-methyl-2-ketobutyrate (HMKB). In the reductase reaction, this 2-ketoacid undergoes a metal-dependent reduction by NADPH to yield (R)-2,3-dihydroxy-isovalerate.
  Evidence for the pathway: by sequence model
Step 3 of 4: Dihydroxy-acid dehydratase, gene ilvD (YPTB0137), UniProt Q66G45, EC 4.2.1.9
  (2R)-2,3-dihydroxy-3-methylbutanoate => 3-methyl-2-oxobutanoate + H2O [RHEA:24809]
  (2R,3R)-2,3-dihydroxy-3-methylpentanoate => (S)-3-methyl-2-oxopentanoate + H2O [RHEA:27694]
  Cofactors: [2Fe-2S] cluster, Mg(2+)
  Evidence for the pathway: by sequence model
